Miroestrol
KEGG compound C08831

[Properties]
Formula: C20H22O6
Exact mass: 358.1416
Mol weight: 358.38

[Classification]
Phytochemical compounds > Terpenoids > Steroids > Others

[Cross-references]
CAS: 2618-41-9
PubChem: 11024
KNApSAcK: C00003662
NIKKAJI: J238.517A
